Pgam1: innate immunity interactions
Curated in InnateDB. Organism: Mus musculus.

Eed interacts with Pgam1 (physical association). coimmunoprecipitation, stem cell, embryo, PMID 24457600; affinity chromatography technology, PMID 24457600